Data on one enzyme class from the literature (BRENDA)
Reaction: + 2 FADH2 + 2 chloride + 2 O2 = + 2 FAD + 4 H2O

Nowak-Thompson, B.; Chaney, N.; Wing, J.; Gould, S.; Loper, J. Characterization of the pyoluteorin biosynthetic gene cluster of Pseudomonas fluorescens Pf-5 (1999), J. Bacteriol., 181, 2166-2174 .
Organisms: Pseudomonas fluorescens, Pseudomonas fluorescens Pf-5
Cofactors: FADH2 [Pseudomonas fluorescens]
Function: physiological function (enzyme forms part of the pyoluteorin biosynthesis gene cluster which includes type I polyketide synthases (pltB, pltC), an acyl coenzyme A (acyl-CoA) dehydrogenase (pltE), an acyl-CoA synthetase (pltF), a thioesterase (pltG), and three halogenases (pltA, pltD, and pltM). PltA gene disruption abolishes pyoluteorin production) [Pseudomonas fluorescens]

Pang, A.; Garneau-Tsodikova, S.; Tsodikov, O. Crystal structure of halogenase PltA from the pyoluteorin biosynthetic pathway (2015), J. Struct. Biol., 192, 349-357 .
Organisms: Pseudomonas fluorescens, Pseudomonas fluorescens ATCC BAA-477
Cofactors: FAD [Pseudomonas fluorescens]
Crystal structure: to 2.75 A resolution, in complex with FAD and chloride. PltA is a dimeric enzyme, containing a flavin-binding fold conserved in flavin-dependent halogenases and monooxygenases, and an additional unique helical region at the C-terminus. This C-terminal region blocks a putative substrate-binding cleft [Pseudomonas fluorescens]

Dorrestein, P.; Yeh, E.; Garneau-Tsodikova, S.; Kelleher, N.; Walsh, C. Dichlorination of a pyrrolyl-S-carrier protein by FADH2- dependent halogenase PltA during pyoluteorin biosynthesis (2005), Proc. Natl. Acad. Sci. USA, 102, 13843-13848 .
Organisms: Pseudomonas fluorescens, Pseudomonas fluorescens ATCC BAA-477
Substrates and products: 1H-pyrrole-2-carbonyl-[PltL peptidyl-carrier protein] + 2 FADH2 + 2 bromide + 2 O2 -> 4,5-dibromo-1H-pyrrole-2-carbonyl-[PltL peptidyl-carrier protein] + 2 FAD + 4 H2O [Pseudomonas fluorescens, Pseudomonas fluorescens ATCC BAA-477]; 1H-pyrrole-2-carbonyl-[PltL peptidyl-carrier protein] + 2 FADH2 + 2 chloride + 2 O2 -> 4,5-dichloro-1H-pyrrole-2-carbonyl-[PltL peptidyl-carrier protein] + 2 FAD + 4 H2O [Pseudomonas fluorescens, Pseudomonas fluorescens ATCC BAA-477]; 1H-pyrrole-2-carbonyl-[PltL peptidyl-carrier protein] + FADH2 + chloride + O2 -> 5-chloro-1H-pyrrole-2-carbonyl-[PltL peptidyl-carrier protein] + FAD + 2 H2O [Pseudomonas fluorescens, Pseudomonas fluorescens ATCC BAA-477]; 5-chloro-1H-pyrrole-2-carbonyl-[PltL peptidyl-carrier protein] + FADH2 + chloride + O2 -> 4,5-dichloro-1H-pyrrole-2-carbonyl-[PltL peptidyl-carrier protein] + FAD + H2O [Pseudomonas fluorescens, Pseudomonas fluorescens ATCC BAA-477]; halogenase PltA catalyzes chlorination at both positions of the ring, generating the 5-chloropyrrolyl-S-PltL intermediate and then the 4,5-dichloropyrrolyl-S-PltL product. The regiospecific chlorination occurs at position 5 and then position 4 of the heteroaromatic ring. The mechanism may involve formation of a FAD-4a-OCl intermediate for capture by the electron-rich C4 and C5 of the heteroaromatic pyrrole moiety [Pseudomonas fluorescens, Pseudomonas fluorescens ATCC BAA-477]
Cofactors: FAD (purified PltA contains tightly bound FAD) [Pseudomonas fluorescens]
Function: physiological function (the antifungal natural product pyoluteorin contains a 4,5-dichloropyrrole moiety. Dichlorination in the heteroaromatic ring occurs after proline is tethered by thioester linkage to the carrier protein PltL and enzymatically desaturated to the pyrrolyl-S-PltL. The FADH2-dependent halogenase PltA catalyzes chlorination at both positions of the ring, generating the 5-chloropyrrolyl-S-PltL intermediate and then the 4,5-dichloropyrrolyl-S-PltL product. PltA activity strictly depends on a heterologous flavin reductase that uses NAD(P)H to produce FADH2) [Pseudomonas fluorescens]
Cloning: expression in Escherichia coli [Pseudomonas fluorescens]
Purification: recombinant protein [Pseudomonas fluorescens]

Enzyme: EC 1.14.19.56: 1H-pyrrole-2-carbonyl-[peptidyl-carrier protein] chlorinase.
Synonyms: pltA
MetaCyc pathways: pyrrolomycin biosynthesis
Nowak-Thompson 1999, Protein: pltA (Q4KCZ0) [Pseudomonas fluorescens, Pseudomonas fluorescens Pf-5]
Nowak-Thompson 1999, Names used: pltA [Pseudomonas fluorescens]
Pang 2015, Protein: pltA (Q4KCZ0) [Pseudomonas fluorescens, Pseudomonas fluorescens ATCC BAA-477]
Dorrestein 2005, Protein: pltA (Q4KCZ0) [Pseudomonas fluorescens, Pseudomonas fluorescens ATCC BAA-477]